Reaction: 19-Hydroxy-8-O-methyltetrangulol <-> PD116740 (SABIO-RK)
Pathways: Biosynthesis of type II polyketide products
KEGG Reaction: R06655